EC 1.1.1.40: malate dehydrogenase (oxaloacetate-decarboxylating) (NADP+) (BRENDA) (part 1 of 10)
Reaction: (S)-malate + NADP+ = pyruvate + CO2 + NADPH
Class: Oxidoreductases > Acting on the CH-OH group of donors > With NAD+ or NADP+ as acceptor
Synonyms: ADP-malic enzyme2, c-NADP-ME, C4 NADP-malic enzyme, C4 photosynthetic NADP-malic enzyme, C4-NADP-malic enzyme, C4-NADP-ME, ChlME1, ChlME2, cNAD-ME, cytoNADPME, cytosolic malic enzyme, cytosolic NADP+-dependent isoform, cytosolic NADP+-dependent malic enzyme, L-malate: NADP oxidoreductase (decarboxylating), L-malate: NADP oxidoreductase [OAA decarboxylating], L-malate: NADP oxidoreductase [oxaloacetate decarboxylating], L-malate:NADP oxidoreductase, L-malate:NADP oxidoreductase (oxaloacetate decarboxylating), m-NAD(P)-ME, m-NADP-ME, MaeB, MaeB1, MalA, malate dehydrogenase (decarboxylating, NADP), malate dehydrogenase (NADP, decarboxylating), malE1, malic enzyme, malic enzyme 1, malic enzyme 2, malic enzyme 3, malic enzyme-NADP, ME, ME-61, ME-70, ME-NADP, ME1, ME2, ME3, mitochondrial malic enzyme, mitochondrial NADP malic enzyme, mNAD-ME, NAD(P)+-malic enzyme, NADP dependent malic enzyme, NADP malic enzyme, NADP(+)-dependent mitochondrial malic enzyme 2, NADP(H)-dependent malic enzyme, NADP+ dependent malic enzyme, NADP+-dependent decarboxylating malate dehydrogenase, NADP+-dependent malic enzyme, NADP+-dependent malic enzyme 3, NADP+-dependent ME, NADP+-ME, NADP-dependent malate dehydrogenase, NADP-dependent malic enzyme, NADP-dependent malic enzyme 1, NADP-dependent ME, NADP-linked decarboxylating malic enzyme, NADP-malate dehydrogenase, NADP-malate enzyme, NADP-malic enzyme, NADP-malic enzyme 1, NADP-malic enzyme 2, NADP-MDH, NADP-ME, NADP-ME1, NADP-ME2, NADP-ME3, NADP-ME4, NADP-specific malate dehydrogenase, NADP-specific malic enzyme, NADP-specific ME, NADPH-dependent malic enzyme, NADPH-dependent malic enzyme 1, NADPH-dependent ME1, nicotinamide adenine dinucleotide phosphate-dependent malic enzyme, nicotinamide adenine dinucleotide phosphate-malic enzyme, nonC4-NADP-ME, pNAD-ME, pyruvic-malic carboxylase, RHA1_RS44255, TME
BRENDA pathways: C4 and CAM-carbon fixation; gluconeogenesis; photosynthesis
KEGG pathways: Carbon fixation in photosynthetic organisms; Microbial metabolism in diverse environments; Pyruvate metabolism
MetaCyc pathways: C4 photosynthetic carbon assimilation cycle, NAD-ME type; C4 photosynthetic carbon assimilation cycle, NADP-ME type; C4 photosynthetic carbon assimilation cycle, PEPCK type; L-carnitine degradation II; L-malate degradation II; anaerobic energy metabolism (invertebrates, mitochondrial); chitin deacetylation; gluconeogenesis I; methylgallate degradation; protocatechuate degradation I (meta-cleavage pathway); syringate degradation

Protein in Homo sapiens: studied in [Mounib 1974, Bukato 1995a, Bukato 1995b, Zelewski 1991, Chang 1992, Chang 1991, Hsieh 2008, Hsieh 2009a, Hsieh 2009b, Heart 2009, Hsieh 2011, Murugan 2012, Jiang 2013, Ren 2014, Sarfraz 2018]; ME1 (P48163) [Hsieh 2014]
Reaction and mechanism in Homo sapiens: (S)-malate + NADP+ = pyruvate + CO2 + NADPH + H+ (sequential ordered bi-ter kinetic mechanism with NADP+ as the leading substrate followed by L-malate. The products are released in the order of CO2, pyruvate and NADPH) [Chang 1992]
Natural substrates and products in Homo sapiens: one may speculate that in vivo the reaction catalyzed by cytosolic enzyme supplies dicarboxylic acids, anaplerotic function, for the formation of neurotransmitters while the mitochondrial enzyme regulates the flux rate via Krebs cycle by disposition of the tricarboxylic acid cycle intermediates, cataplerotic function [Bukato 1995a]; (S)-malate + NADP+ <=> pyruvate + NADPH + H+ + CO2 [Heart 2009]; (S)-malate + NADP+ <=> pyruvate + CO2 + NADPH [Hsieh 2011, Hsieh 2014]; (S)-malate + NADP+ -> pyruvate + CO2 + NADPH + H+ [Hsieh 2014, Jiang 2013]; (S)-malate + NADP+ <=> pyruvate + CO2 + NADPH + H+ [Sarfraz 2018]; pyruvate + CO2 + NADPH + H+ <=> (S)-malate + NADP+ [Sarfraz 2018]
Substrates and products in Homo sapiens: (S)-malate + NADP+ -> pyruvate + CO2 + NADPH [Mounib 1974, Bukato 1995a, Chang 1992, Hsieh 2008, Hsieh 2009a, Hsieh 2009b]; (S)-malate + NAD+ -> pyruvate + CO2 + NADH (lower activity than with NADP+) [Bukato 1995b]; (S)-malate + NADP+ <=> pyruvate + CO2 + NADPH [Bukato 1995b, Chang 1991]; Oxaloacetate -> Pyruvate + CO2 [Bukato 1995b]; pyruvate + CO2 + NADPH <=> L-malate + NADP+ [Bukato 1995b, Chang 1991]; pyruvate + CO2 + NADPH <=> (S)-malate + NADP+ [Bukato 1995b, Zelewski 1991, Chang 1991]; (S)-malate + NAD+ => pyruvate + CO2 + NADH (at 39% of the activity with NADP+) [Zelewski 1991]; (S)-malate + NADP+ <=> pyruvate + CO2 + NADPH (the reverse reaction is catalyzed at 84% of the activity) [Zelewski 1991]; Oxaloacetate -> Pyruvate + CO2 (at 1.3% of the rate of NADP+-linked oxidative decarboxylation) [Zelewski 1991]; pyruvate + CO2 + NADPH <=> L-malate + NADP+ (at 84% of the activity of the NADP+-linked oxidative decarboxylation of malate) [Zelewski 1991]; pyruvate + NADPH -> ? (at 5.4% of the activity of NADP-dependent oxidative decarboxylation of malate) [Zelewski 1991]; (S)-malate + NAD+ -> pyruvate + CO2 + NADH [Hsieh 2008]; (S)-malate + NADP+ -> pyruvate + CO2 + NADPH (weak reaction) [Hsieh 2008]; (S)-malate + NAD+ -> pyruvate + CO2 + NADH (low activity with NAD+ as cofactor) [Hsieh 2009b]; (S)-malate + NAD+ <=> pyruvate + CO2 + NADH [Hsieh 2011]
Cofactors in Homo sapiens: NADP+ (cofactor) [Bukato 1995a, Bukato 1995b, Zelewski 1991, Chang 1991]; NADPH (cofactor) [Bukato 1995b, Zelewski 1991, Chang 1991]; NADP+ (preferred cofactor) [Hsieh 2008]; NADP+ [Hsieh 2009a, Hsieh 2009b, Heart 2009, Hsieh 2014, Jiang 2013]; NADPH [Heart 2009, Hsieh 2014]; nucleotide-binding site of c-NADP-ME, sequence comparisons, overview. A series of E314A-containing c-NADP-ME quadruple mutants are changed to NAD+-utilizing enzymes by abrogating NADP+ binding and increasing NAD+ binding [Hsieh 2011]; NAD+ (poor activity with NAD+ compared to NADP+) [Hsieh 2011]; NADP+ (Lys362 is the key residue contributing to binding the 2'-phosphate of NADP+) [Hsieh 2011]
Metals and ions in Homo sapiens: Mn2+ (activates) [Heart 2009]; Mg2+ does not influence the thermal stability of the enzyme [Murugan 2012]; Mg2+ (activates) [Hsieh 2014]; Mg2+ (dependent on) [Hsieh 2014]
Activators (+) in Homo sapiens: fumarate (increases activity of the mitochondrial enzyme at low malate concentrations, no effect on the activity of the cytosolic enzyme) [Bukato 1995a]; succinate (increases activity of the mitochondrial enzyme at low malate concentrations, no effect on the activity of the cytosolic enzyme) [Bukato 1995a]; cannot be activated by fumarate [Hsieh 2014]; no activation by fumarate [Hsieh 2014]; fumarate (fumarate activates at high concentrations) [Sarfraz 2018]
Inhibitors (-) in Homo sapiens: malate (excess of malate inhibits the oxidative decarboxylation catalyzed by the cytosolic enzyme at pH 7.0, and below, decarboxylation catalyzed by mitochondrial enzyme is unaffected by the substrate) [Bukato 1995a]; (NH4)2SO4 (at high concentrations) [Chang 1992]; ATP (non-competitive versus L-malate) [Chang 1992, Chang 1991]; NaCl (at high concentrations) [Chang 1992]; Tartronate (noncompetitive inhibitor with respect to L-malate) [Chang 1992]; ATP [Hsieh 2008]; ATP (weak inhibitor) [Hsieh 2009b]; ATP (10% inhibition of the wild-type enzyme at 3.0 mM in presence of NAD+, no inhibition in presence of NADP+, inhibition of mutant enzymes by ATP inpresence of NAD+ or NADP+) [Hsieh 2011]; embonic acid [Sarfraz 2018]; NPD389 [Sarfraz 2018]
Ki in Homo sapiens: 4.77 mM for ATP (in the presence of NAD+, in 50 mM Tris-HCl (pH 7.4)) [Hsieh 2008]; 5.91 mM for ATP (in the presence of NADP+, in 50 mM Tris-HCl (pH 7.4)) [Hsieh 2008]; 17.27 mM for ATP (wild type enzyme, in 50 mMTris-HCl (pH 7.4), at 30°C) [Hsieh 2009b]; 0.73 mM for ATP (mutants E314A and E314A/S346K, in presence of NAD+, pH 7.4, 30°C) [Hsieh 2011]; 3.3 mM for ATP (mutant E314A/S346K/K347Y/K362Q, in presence of NAD+, pH 7.4, 30°C) [Hsieh 2011]; 3.9 mM for ATP (mutant E314A/S346K/K347Y/K362Q, in presence of NADP+, pH 7.4, 30°C) [Hsieh 2011]; 17.2 mM for ATP (mutant E314A/S346K, in presence of NAPD+, pH 7.4, 30°C) [Hsieh 2011]; 18.1 mM for ATP (mutant E314A, in presence of NAPD+, pH 7.4, 30°C) [Hsieh 2011]; 20.6 mM for ATP (wild-type enzyme, in presence of NADP+, pH 7.4, 30°C) [Hsieh 2011]; 23.2 mM for ATP (wild-type enzyme, in presence of NAD+, pH 7.4, 30°C) [Hsieh 2011]
IC50 in Homo sapiens: 0.0014 mM for embonic acid (pH and temperature not specified in the publication) [Sarfraz 2018]
KM in Homo sapiens: 0.6 mM for L-malate (cytosolic enzyme) [Bukato 1995a]; 0.0031 mM for NADP+ [Bukato 1995b]; 7.2 mM for pyruvate [Bukato 1995b]; 23 mM for CO2 [Bukato 1995b]; 0.0053 mM for NADPH [Zelewski 1991]; 0.0092 mM for NADP+ [Zelewski 1991]; 0.12 mM for L-malate (with NADP+ as cosubstrate) [Zelewski 1991]; 0.96 mM for L-malate (with NAD+ as cosubstrate) [Zelewski 1991]; 4.6 mM for NAD+ [Zelewski 1991]; 5.9 mM for pyruvate [Zelewski 1991]; 27.9 mM for CO2 [Zelewski 1991]; 0.00139 mM for NADP+ [Chang 1991]; 0.002 mM for NADPH [Chang 1991]; 0.216 mM for L-malate [Chang 1991]; 4.8 mM for pyruvate [Chang 1991]; 13.3 mM for CO2 [Chang 1991]; 0.0053 mM for NADP+ (in 50 mM Tris-HCl (pH 7.4)) [Hsieh 2008]; 18.6 mM for NAD+ (in 50 mM Tris-HCl (pH 7.4)) [Hsieh 2008]; 0.0037 mM for NADP+ (mutant enzyme H51A/D90A, in 50 mM Tris-HCl, pH 7.4, at 30°C) [Hsieh 2009a]; 0.0039 mM for NADP+ (mutant enzyme D90A, in 50 mM Tris-HCl, pH 7.4, at 30°C) [Hsieh 2009a]; 0.004 mM for NADP+ (mutant enzyme H142A, in 50 mM Tris-HCl, pH 7.4, at 30°C) [Hsieh 2009a]; 0.004 mM for NADP+ (mutant enzyme H51A/D139A, in 50 mM Tris-HCl, pH 7.4, at 30°C) [Hsieh 2009a]; 0.0042 mM for NADP+ (mutant enzyme H142A/D568A, in 50 mM Tris-HCl, pH 7.4, at 30°C) [Hsieh 2009a]; 0.0048 mM for NADP+ (mutant enzyme D139A, in 50 mM Tris-HCl, pH 7.4, at 30°C) [Hsieh 2009a]; 0.005 mM for NADP+ (mutant enzyme D568A, in 50 mM Tris-HCl, pH 7.4, at 30°C) [Hsieh 2009a]; 0.005 mM for NADP+ (mutant enzyme W572A, in 50 mM Tris-HCl, pH 7.4, at 30°C) [Hsieh 2009a]; 0.0072 mM for NADP+ (mutant enzyme H51A, in 50 mM Tris-HCl, pH 7.4, at 30°C) [Hsieh 2009a]; 0.009 mM for NADP+ (wild type enzyme, in 50 mM Tris-HCl, pH 7.4, at 30°C) [Hsieh 2009a]; 0.49 mM for (S)-malate (wild type enzyme, in 50 mM Tris-HCl, pH 7.4, at 30°C) [Hsieh 2009a]; 0.68 mM for (S)-malate (mutant enzyme D90A, in 50 mM Tris-HCl, pH 7.4, at 30°C) [Hsieh 2009a]; 0.84 mM for (S)-malate (mutant enzyme H51A/D90A, in 50 mM Tris-HCl, pH 7.4, at 30°C) [Hsieh 2009a]; 0.89 mM for (S)-malate (mutant enzyme H142A, in 50 mM Tris-HCl, pH 7.4, at 30°C) [Hsieh 2009a]; 0.92 mM for (S)-malate (mutant enzyme H142A/D568A, in 50 mM Tris-HCl, pH 7.4, at 30°C) [Hsieh 2009a]; 0.95 mM for (S)-malate (mutant enzyme D139A, in 50 mM Tris-HCl, pH 7.4, at 30°C) [Hsieh 2009a]; 0.97 mM for (S)-malate (mutant enzyme D568A, in 50 mM Tris-HCl, pH 7.4, at 30°C) [Hsieh 2009a]; 0.98 mM for (S)-malate (mutant enzyme W572A, in 50 mM Tris-HCl, pH 7.4, at 30°C) [Hsieh 2009a]; 1.03 mM for (S)-malate (mutant enzyme H51A/D139A, in 50 mM Tris-HCl, pH 7.4, at 30°C) [Hsieh 2009a]
KM in Homo sapiens: 1.1 mM for (S)-malate (mutant enzyme H51A, in 50 mM Tris-HCl, pH 7.4, at 30°C) [Hsieh 2009a]; 0.0026 mM for NADP+ (wild type enzyme, in 50 mMTris-HCl (pH 7.4), at 30°C) [Hsieh 2009b]; 11.5 mM for NAD+ (wild type enzyme, in 50 mMTris-HCl (pH 7.4), at 30°C) [Hsieh 2009b]; 0.24 mM for (S)-malate (recombinant ME1, pH 7.4, temperature not specified in the publication) [Heart 2009]; 5.8 mM for pyruvate (recombinant ME1, pH 7.4, temperature not specified in the publication) [Heart 2009]; human m-NAD(P)-ME is a non-cooperative enzyme for substrate L-malate binding, steady-state kinetics of wild-type and mutant enzymes, overview [Hsieh 2011]; 0.002 mM for NADP+ (mutant E314A, pH 7.4, 30°C) [Hsieh 2011]; 0.003 mM for NADP+ (mutant E314A/S346K, pH 7.4, 30°C) [Hsieh 2011]; 0.005 mM for NADP+ (wild-type enzyme, pH 7.4, 30°C) [Hsieh 2011]; 0.013 mM for NADP+ (mutant S346K, pH 7.4, 30°C) [Hsieh 2011]; 0.03 mM for NADP+ (mutant K347Y, pH 7.4, 30°C) [Hsieh 2011]; 0.14 mM for NADP+ (mutant S346K/K347Y, pH 7.4, 30°C) [Hsieh 2011]; 0.36 mM for NADP+ (mutant K362H, pH 7.4, 30°C) [Hsieh 2011]; 0.4 mM for (S)-malate (mutant E314A, with NADP+, pH 7.4, 30°C) [Hsieh 2011]; 0.76 mM for NADP+ (mutant K362Q, pH 7.4, 30°C) [Hsieh 2011]; 0.9 mM for (S)-malate (mutant S346K, with NADP+, pH 7.4, 30°C) [Hsieh 2011]; 0.9 mM for NAD+ (mutants E314A/S346K/K347Y/K362H and E314A/S346I/K347D/K362H, pH 7.4, 30°C) [Hsieh 2011]; 1 mM for (S)-malate (mutant E314A/S346K/K347Y/K362H, with NAD+, pH 7.4, 30°C) [Hsieh 2011]; 1 mM for (S)-malate (mutant S346K/K347Y, with NADP+, pH 7.4, 30°C) [Hsieh 2011]; 1 mM for (S)-malate (with NADP+, wild-type enzyme, pH 7.4, 30°C) [Hsieh 2011]; 1.2 mM for (S)-malate (mutant E314A/S346K, with NADP+, pH 7.4, 30°C) [Hsieh 2011]; 1.5 mM for NAD+ (mutant E314A/S346K/K347Y/K362Q, pH 7.4, 30°C) [Hsieh 2011]; 1.6 mM for NAD+ (mutant E314A, pH 7.4, 30°C) [Hsieh 2011]; 1.8 mM for (S)-malate (mutants K347Y and K362Q, with NADP+, pH 7.4, 30°C) [Hsieh 2011]; 2 mM for (S)-malate (mutant E314A/S346K/K347Y/K362Q, with NAD+, pH 7.4, 30°C) [Hsieh 2011]; 3 mM for (S)-malate (mutant E314A/S346I/K347D/K362H, with NAD+, pH 7.4, 30°C) [Hsieh 2011]; 3 mM for NADP+ (mutant E314A/S346K/K347Y/K362H, pH 7.4, 30°C) [Hsieh 2011]; 3.7 mM for (S)-malate (mutant S346K/K362Q, with NADP+, pH 7.4, 30°C) [Hsieh 2011]; 4 mM for (S)-malate (mutants E314A, S346K, E314A/S346K, S346K/K362Q, and S346K/K347Y/K362Q, with NAD+, pH 7.4, 30°C) [Hsieh 2011]; 4.9 mM for (S)-malate (mutant K362H, with NADP+, pH 7.4, 30°C) [Hsieh 2011]
KM in Homo sapiens: 5 mM for NAD+ (mutant E314A/S346K, pH 7.4, 30°C) [Hsieh 2011]; 5 mM for NADP+ (mutant E314A/S346K/K347Y/K362Q, pH 7.4, 30°C) [Hsieh 2011]; 5 mM for (S)-malate (mutants K347Y, K362Q, and S346K/K347Y, with NAD+, pH 7.4, 30°C) [Hsieh 2011]; 5 mM for (S)-malate (with NAD+, wild-type enzyme, pH 7.4, 30°C) [Hsieh 2011]; 5.5 mM for (S)-malate (mutant S347Y/K362Q, with NADP+, pH 7.4, 30°C) [Hsieh 2011]; 5.6 mM for (S)-malate (mutant E314A/S346K/K347Y/K362Q, with NADP+, pH 7.4, 30°C) [Hsieh 2011]; 6 mM for NADP+ (mutant S346K/K362Q, pH 7.4, 30°C) [Hsieh 2011]; 6 mM for (S)-malate (mutants S346K/K347Y/K362H, with NAD+, pH 7.4, 30°C) [Hsieh 2011]; 6.5 mM for NAD+ (mutant S346I/K347D/K362H, pH 7.4, 30°C) [Hsieh 2011]; 7 mM for (S)-malate (mutant S346I/K347D/K362H, with NAD+, pH 7.4, 30°C) [Hsieh 2011]; 7.1 mM for NAD+ (mutant S346K/K347Y/K362H, pH 7.4, 30°C) [Hsieh 2011]; 7.3 mM for (S)-malate (mutant E314A/S346K/K347Y/K362H, with NADP+, pH 7.4, 30°C) [Hsieh 2011]; 8 mM for (S)-malate (mutants K362H and S347Y/K362Q, with NAD+, pH 7.4, 30°C) [Hsieh 2011]; 10 mM for NAD+ (mutant S346K/K347Y/K362Q, pH 7.4, 30°C) [Hsieh 2011]; 10 mM for (S)-malate (mutant S346K/K347Y/K362Q, with NADP+, pH 7.4, 30°C) [Hsieh 2011]; 11 mM for NAD+ (mutant K347Y, pH 7.4, 30°C) [Hsieh 2011]; 11 mM for (S)-malate (mutant S346K/K347Y/K362H, with NADP+, pH 7.4, 30°C) [Hsieh 2011]; 12 mM for NADP+ (mutant S347Y/K362Q, pH 7.4, 30°C) [Hsieh 2011]; 13 mM for NAD+ (mutant K362Q, pH 7.4, 30°C) [Hsieh 2011]; 14 mM for NAD+ (mutant K362H, pH 7.4, 30°C) [Hsieh 2011]; 14 mM for NAD+ (mutant S346K/K362Q, pH 7.4, 30°C) [Hsieh 2011]; 17 mM for NAD+ (mutant S346K, pH 7.4, 30°C) [Hsieh 2011]; 17 mM for NADP+ (mutant S346K/K347Y/K362Q, pH 7.4, 30°C) [Hsieh 2011]; 18 mM for NAD+ (mutant S346K/K347Y, pH 7.4, 30°C) [Hsieh 2011]; 18.35 mM for NAD+ (wild-type enzyme, pH 7.4, 30°C) [Hsieh 2011]; 20 mM for NAD+ (mutant S347Y/K362Q, pH 7.4, 30°C) [Hsieh 2011]; 24 mM for (S)-malate (mutant E314A/S346I/K347D/K362H, with NADP+, pH 7.4, 30°C) [Hsieh 2011]; 29 mM for NADP+ (mutants S346K/K347Y/K362H and E314A/S346I/K347D/K362H, pH 7.4, 30°C) [Hsieh 2011]; 36 mM for (S)-malate (mutant S346I/K347D/K362H, with NADP+, pH 7.4, 30°C) [Hsieh 2011]; 116 mM for NADP+ (mutant S346I/K347D/K362H, pH 7.4, 30°C) [Hsieh 2011]; 0.0018 mM for NADP+ (mutant enzyme S57K/N59E/E73K/S102D/H74K/D78P/D80E/D87G/D90E/K106S/Q121S/L125H, at pH 7.4 and 30°C) [Hsieh 2014]; 0.0018 mM for NADPH (pH 7.4, 30°C, recombinant mutant S57K/N59E/E73K/S102D/H74K/D78P/D80E/D87G/D90E/K106S/Q121S/L125H) [Hsieh 2014]
KM in Homo sapiens: 0.0019 mM for NADP+ (wild type enzyme, at pH 7.4 and 30°C) [Hsieh 2014]; 0.0019 mM for NADP+ (mutant enzyme S57K/N59E/E73K/S102D/H74K/D78P/D80E/D87G, at pH 7.4 and 30°C) [Hsieh 2014]; 0.0019 mM for NADPH (pH 7.4, 30°C, recombinant mutant 57K/N59E/E73K/S102D/H74K/D78P/D80E/D87G) [Hsieh 2014]; 0.0019 mM for NADPH (pH 7.4, 30°C, recombinant wild-type enzyme) [Hsieh 2014]; 0.0023 mM for NADP+ (mutant enzyme S57K/N59E/E73K/S102D/H74K/D78P/D80E/D87G/K106S/Q121S/L125H, at pH 7.4 and 30°C) [Hsieh 2014]; 0.0023 mM for NADPH (pH 7.4, 30°C, recombinant mutant S57K/N59E/E73K/S102D/H74K/D78P/D80E/D87G/K106S/Q121S/L125H) [Hsieh 2014]; 0.0027 mM for NADPH (pH 7.4, 30°C, recombinant mutant [51-105]_c-NADP-ME) [Hsieh 2014]; 0.0031 mM for NADP+ (mutant enzyme S57K/N59E/E73K/S102D, at pH 7.4 and 30°C) [Hsieh 2014]; 0.0031 mM for NADPH (pH 7.4, 30°C, recombinant mutant S57K/N59E/E73K/S102D) [Hsieh 2014]; 0.0045 mM for NADP+ (mutant enzyme N59E/E73K/S102D, at pH 7.4 and 30°C) [Hsieh 2014]; 0.0045 mM for NADP+ (mutant enzyme S57K, at pH 7.4 and 30°C) [Hsieh 2014]; 0.0045 mM for NADPH (pH 7.4, 30°C, recombinant mutant N59E/E73K/S102D) [Hsieh 2014]; 0.0045 mM for NADPH (pH 7.4, 30°C, recombinant mutant S57K) [Hsieh 2014]; 0.0046 mM for NADP+ (mutant enzyme N59E/E73K, at pH 7.4 and 30°C) [Hsieh 2014]; 0.0046 mM for NADPH (pH 7.4, 30°C, recombinant mutant N59E/E73K) [Hsieh 2014]; 0.0049 mM for NADP+ (mutant enzyme S102D, at pH 7.4 and 30°C) [Hsieh 2014]; 0.0049 mM for NADPH (pH 7.4, 30°C, recombinant mutant S102D) [Hsieh 2014]; 0.0069 mM for NADP+ (mutant enzyme S57K/N59E/E73K, at pH 7.4 and 30°C) [Hsieh 2014]; 0.0069 mM for NADPH (pH 7.4, 30°C, recombinant mutant S57K/N59E/E73K) [Hsieh 2014]; 0.0089 mM for NADP+ (mutant enzyme N59E, at pH 7.4 and 30°C) [Hsieh 2014]; 0.0089 mM for NADPH (pH 7.4, 30°C, recombinant mutant N59E) [Hsieh 2014]; 0.0125 mM for NADP+ (mutant enzyme E73K, at pH 7.4 and 30°C) [Hsieh 2014]; 0.0125 mM for NADPH (pH 7.4, 30°C, recombinant mutant E73K) [Hsieh 2014]; 0.8 mM for (S)-malate (mutant enzyme S57K/N59E/E73K/S102D/H74K/D78P/D80E/D87G, at pH 7.4 and 30°C) [Hsieh 2014]; 0.8 mM for (S)-malate (mutant enzyme S57K/N59E/E73K/S102D/H74K/D78P/D80E/D87G/K106S/Q121S/L125H, at pH 7.4 and 30°C) [Hsieh 2014]; 0.8 mM for (S)-malate (pH 7.4, 30°C, recombinant mutant 57K/N59E/E73K/S102D/H74K/D78P/D80E/D87G) [Hsieh 2014]; 0.8 mM for (S)-malate (pH 7.4, 30°C, recombinant mutant S57K/N59E/E73K/S102D/H74K/D78P/D80E/D87G/K106S/Q121S/L125H) [Hsieh 2014]; 0.8 mM for (S)-malate (pH 7.4, 30°C, recombinant mutant [51-105]_c-NADP-ME) [Hsieh 2014]
KM in Homo sapiens: 0.9 mM for (S)-malate (mutant enzyme N59E, at pH 7.4 and 30°C) [Hsieh 2014]; 0.9 mM for (S)-malate (pH 7.4, 30°C, recombinant mutant N59E) [Hsieh 2014]; 1 mM for (S)-malate (mutant enzyme S57K/N59E/E73K, at pH 7.4 and 30°C) [Hsieh 2014]; 1 mM for (S)-malate (mutant enzyme S57K/N59E/E73K/S102D/H74K/D78P/D80E/D87G/D90E/K106S/Q121S/L125H, at pH 7.4 and 30°C) [Hsieh 2014]; 1 mM for (S)-malate (pH 7.4, 30°C, recombinant mutant S57K/N59E/E73K) [Hsieh 2014]; 1 mM for (S)-malate (pH 7.4, 30°C, recombinant mutant S57K/N59E/E73K/S102D/H74K/D78P/D80E/D87G/D90E/K106S/Q121S/L125H) [Hsieh 2014]; 1.2 mM for (S)-malate (wild type enzyme, at pH 7.4 and 30°C) [Hsieh 2014]; 1.2 mM for (S)-malate (mutant enzyme N59E/E73K, at pH 7.4 and 30°C) [Hsieh 2014]; 1.2 mM for (S)-malate (mutant enzyme S57K/N59E/E73K/S102D, at pH 7.4 and 30°C) [Hsieh 2014]; 1.2 mM for (S)-malate (pH 7.4, 30°C, recombinant mutant N59E/E73K) [Hsieh 2014]; 1.2 mM for (S)-malate (pH 7.4, 30°C, recombinant wild-type enzyme) [Hsieh 2014]; 1.3 mM for (S)-malate (mutant enzyme E73K, at pH 7.4 and 30°C) [Hsieh 2014]; 1.3 mM for (S)-malate (pH 7.4, 30°C, recombinant mutant E73K) [Hsieh 2014]; 1.3 mM for (S)-malate (pH 7.4, 30°C, recombinant mutant S57K/N59E/E73K/S102D) [Hsieh 2014]; 1.4 mM for (S)-malate (mutant enzyme N59E/E73K/S102D, at pH 7.4 and 30°C) [Hsieh 2014]; 1.4 mM for (S)-malate (pH 7.4, 30°C, recombinant mutant N59E/E73K/S102D) [Hsieh 2014]; 1.6 mM for (S)-malate (mutant enzyme S102D, at pH 7.4 and 30°C) [Hsieh 2014]; 1.6 mM for (S)-malate (pH 7.4, 30°C, recombinant mutant S102D) [Hsieh 2014]; 1.7 mM for (S)-malate (mutant enzyme S57K, at pH 7.4 and 30°C) [Hsieh 2014]; 1.7 mM for (S)-malate (pH 7.4, 30°C, recombinant mutant S57K) [Hsieh 2014]
kcat in Homo sapiens: 34.18 s-1 for NAD+ (in 50 mM Tris-HCl (pH 7.4)) [Hsieh 2008]; 113.2 s-1 for NADP+ (in 50 mM Tris-HCl (pH 7.4)) [Hsieh 2008]; 84.83 s-1 for (S)-malate (mutant enzyme H51A/D90A, in 50 mM Tris-HCl, pH 7.4, at 30°C) [Hsieh 2009a]; 94.57 s-1 for (S)-malate (mutant enzyme D90A, in 50 mM Tris-HCl, pH 7.4, at 30°C) [Hsieh 2009a]; 95.53 s-1 for (S)-malate (mutant enzyme D139A, in 50 mM Tris-HCl, pH 7.4, at 30°C) [Hsieh 2009a]; 98.03 s-1 for (S)-malate (mutant enzyme H142A/D568A, in 50 mM Tris-HCl, pH 7.4, at 30°C) [Hsieh 2009a]; 105.3 s-1 for (S)-malate (mutant enzyme H51A/D139A, in 50 mM Tris-HCl, pH 7.4, at 30°C) [Hsieh 2009a]; 106 s-1 for (S)-malate (mutant enzyme W572A, in 50 mM Tris-HCl, pH 7.4, at 30°C) [Hsieh 2009a]; 109.5 s-1 for (S)-malate (mutant enzyme H51A, in 50 mM Tris-HCl, pH 7.4, at 30°C) [Hsieh 2009a]; 110.9 s-1 for (S)-malate (wild type enzyme, in 50 mM Tris-HCl, pH 7.4, at 30°C) [Hsieh 2009a]; 122.7 s-1 for (S)-malate (mutant enzyme H142A, in 50 mM Tris-HCl, pH 7.4, at 30°C) [Hsieh 2009a]; 136.9 s-1 for (S)-malate (mutant enzyme D568A, in 50 mM Tris-HCl, pH 7.4, at 30°C) [Hsieh 2009a]; 28.9 s-1 for NAD+ (wild type enzyme, in 50 mMTris-HCl (pH 7.4), at 30°C) [Hsieh 2009b]; 135.8 s-1 for NADP+ (wild type enzyme, in 50 mMTris-HCl (pH 7.4), at 30°C) [Hsieh 2009b]; 1.3 s-1 for NADP+ (mutant S346I/K347D/K362H, pH 7.4, 30°C) [Hsieh 2011]; 8 s-1 for NADP+ (mutant S346K/K347Y/K362H, pH 7.4, 30°C) [Hsieh 2011]; 15 s-1 for NADP+ (mutant E314A/S346I/K347D/K362H, pH 7.4, 30°C) [Hsieh 2011]; 15 s-1 for NADP+ (mutant S346K/K347Y/K362Q, pH 7.4, 30°C) [Hsieh 2011]; 22 s-1 for NAD+ (mutant S346K, pH 7.4, 30°C) [Hsieh 2011]; 26 s-1 for NADP+ (mutant E314A/S346K/K347Y/K362H, pH 7.4, 30°C) [Hsieh 2011]; 40 s-1 for NAD+ (mutant K347Y, pH 7.4, 30°C) [Hsieh 2011]; 51 s-1 for NADP+ (mutant E314A/S346K/K347Y/K362Q, pH 7.4, 30°C) [Hsieh 2011]; 51 s-1 for NAD+ (wild-type enzyme, pH 7.4, 30°C) [Hsieh 2011]; 53 s-1 for NAD+ (mutant S347Y/K362Q, pH 7.4, 30°C) [Hsieh 2011]; 60 s-1 for NAD+ (mutant K362Q, pH 7.4, 30°C) [Hsieh 2011]; 65 s-1 for NAD+ (mutant S346K/K347Y, pH 7.4, 30°C) [Hsieh 2011]; 78 s-1 for NADP+ (mutant S347Y/K362Q, pH 7.4, 30°C) [Hsieh 2011]; 102 s-1 for NADP+ (mutant S346K/K347Y, pH 7.4, 30°C) [Hsieh 2011]; 108 s-1 for NAD+ (mutant K362H, pH 7.4, 30°C) [Hsieh 2011]; 110 s-1 for NADP+ (mutant E314A, pH 7.4, 30°C) [Hsieh 2011]; 110 s-1 for NAD+ (mutant S346K/K362Q, pH 7.4, 30°C) [Hsieh 2011]; 112 s-1 for NADP+ (mutant S346K/K362Q, pH 7.4, 30°C) [Hsieh 2011]
kcat in Homo sapiens: 113 s-1 for NAD+ (mutant E314A, pH 7.4, 30°C) [Hsieh 2011]; 121 s-1 for NADP+ (mutant K347Y, pH 7.4, 30°C) [Hsieh 2011]; 124 s-1 for NAD+ (mutant S346K/K347Y/K362Q, pH 7.4, 30°C) [Hsieh 2011]; 126 s-1 for NADP+ (wild-type enzyme, pH 7.4, 30°C) [Hsieh 2011]; 129 s-1 for NADP+ (mutant S346K, pH 7.4, 30°C) [Hsieh 2011]; 131 s-1 for NAD+ (mutant S346I/K347D/K362H, pH 7.4, 30°C) [Hsieh 2011]; 132 s-1 for NADP+ (mutant K362Q, pH 7.4, 30°C) [Hsieh 2011]; 137 s-1 for NADP+ (mutant E314A/S346K, pH 7.4, 30°C) [Hsieh 2011]; 145 s-1 for NAD+ (mutant E314A/S346K, pH 7.4, 30°C) [Hsieh 2011]; 149 s-1 for NADP+ (mutant K362H, pH 7.4, 30°C) [Hsieh 2011]; 166 s-1 for NAD+ (mutant E314A/S346I/K347D/K362H, pH 7.4, 30°C) [Hsieh 2011]; 208 s-1 for NAD+ (mutant E314A/S346K/K347Y/K362Q, pH 7.4, 30°C) [Hsieh 2011]; 219 s-1 for NAD+ (mutant S346K/K347Y/K362H, pH 7.4, 30°C) [Hsieh 2011]; 258 s-1 for NAD+ (mutant E314A/S346K/K347Y/K362H, pH 7.4, 30°C) [Hsieh 2011]; 2-8 s-1 for (S)-malate (mutant enzyme N59E/E73K, at pH 7.4 and 30°C) [Hsieh 2014]; 2-8 s-1 for (S)-malate (mutant enzyme N59E/E73K/S102D, at pH 7.4 and 30°C) [Hsieh 2014]; 2-8 s-1 for (S)-malate (pH 7.4, 30°C, recombinant mutant N59E/E73K) [Hsieh 2014]; 2-8 s-1 for (S)-malate (pH 7.4, 30°C, recombinant mutant N59E/E73K/S102D) [Hsieh 2014]; 3-6 s-1 for (S)-malate (pH 7.4, 30°C, recombinant mutant [51-105]_c-NADP-ME) [Hsieh 2014]; 21 s-1 for (S)-malate (mutant enzyme S57K/N59E/E73K/S102D/H74K/D78P/D80E/D87G/D90E/K106S/Q121S/L125H, at pH 7.4 and 30°C) [Hsieh 2014]; 21 s-1 for (S)-malate (pH 7.4, 30°C, recombinant mutant S57K/N59E/E73K/S102D/H74K/D78P/D80E/D87G/D90E/K106S/Q121S/L125H) [Hsieh 2014]; 22 s-1 for (S)-malate (mutant enzyme S57K/N59E/E73K/S102D/H74K/D78P/D80E/D87G, at pH 7.4 and 30°C) [Hsieh 2014]; 22 s-1 for (S)-malate (pH 7.4, 30°C, recombinant mutant 57K/N59E/E73K/S102D/H74K/D78P/D80E/D87G) [Hsieh 2014]; 23 s-1 for (S)-malate (mutant enzyme S57K/N59E/E73K/S102D/H74K/D78P/D80E/D87G/K106S/Q121S/L125H, at pH 7.4 and 30°C) [Hsieh 2014]; 23 s-1 for (S)-malate (pH 7.4, 30°C, recombinant mutant S57K/N59E/E73K/S102D/H74K/D78P/D80E/D87G/K106S/Q121S/L125H) [Hsieh 2014]; 27 s-1 for (S)-malate (mutant enzyme N59E, at pH 7.4 and 30°C) [Hsieh 2014]; 27 s-1 for (S)-malate (pH 7.4, 30°C, recombinant mutant N59E) [Hsieh 2014]; 29 s-1 for (S)-malate (mutant enzyme S102D, at pH 7.4 and 30°C) [Hsieh 2014]; 29 s-1 for (S)-malate (pH 7.4, 30°C, recombinant mutant S102D) [Hsieh 2014]; 30 s-1 for (S)-malate (wild type enzyme, at pH 7.4 and 30°C) [Hsieh 2014]
kcat in Homo sapiens: 30 s-1 for (S)-malate (mutant enzyme E73K, at pH 7.4 and 30°C) [Hsieh 2014]; 30 s-1 for (S)-malate (mutant enzyme S57K/N59E/E73K, at pH 7.4 and 30°C) [Hsieh 2014]; 30 s-1 for (S)-malate (pH 7.4, 30°C, recombinant mutant E73K) [Hsieh 2014]; 30 s-1 for (S)-malate (pH 7.4, 30°C, recombinant mutant S57K/N59E/E73K) [Hsieh 2014]; 30 s-1 for (S)-malate (pH 7.4, 30°C, recombinant wild-type enzyme) [Hsieh 2014]; 31 s-1 for (S)-malate (mutant enzyme S57K/N59E/E73K/S102D, at pH 7.4 and 30°C) [Hsieh 2014]; 31 s-1 for (S)-malate (pH 7.4, 30°C, recombinant mutant S57K/N59E/E73K/S102D) [Hsieh 2014]; 32 s-1 for (S)-malate (mutant enzyme S57K, at pH 7.4 and 30°C) [Hsieh 2014]; 32 s-1 for (S)-malate (pH 7.4, 30°C, recombinant mutant S57K) [Hsieh 2014]
kcat/KM in Homo sapiens: 2.8 mM-1 s-1 for NAD+ (wild-type enzyme, pH 7.4, 30°C) [Hsieh 2011]; 36000 mM-1 s-1 for NADP+ (wild-type enzyme, pH 7.4, 30°C) [Hsieh 2011]
Specific activity in Homo sapiens: 90.9 µmol/min/mg (mitochondrial enzyme) [Bukato 1995b]; 91.4 µmol/min/mg (cytosolic enzyme) [Bukato 1995b]; 56.35 µmol/min/mg [Zelewski 1991]; 5.04 µmol/min/mg [Chang 1991]; 1.92 µmol/min/mg (recombinant enzyme in INS-1 832/13 cells, reverse reaction, pH 7.4, temperature not specified in the publication) [Heart 2009]
Function in Homo sapiens: physiological function (some pyruvate cycling pathways require malate export from mitochondria and NADP+-dependent decarboxylation of malate to pyruvate by cytosolic malic enzyme ME1. Role of ME1 in glucose-stimulated insulin secretion and in methyl succinate-stimulated insulin secretion occuring occur via succinate entry into the mitochondria in exchange for malate and subsequent malate conversion to pyruvate, overview) [Heart 2009]; the molecular basis for the different allosteric properties and quaternary structural stability of m-NAD(P)-ME, EC 1.1.1.39 and c-NADP-ME, EC 1.1.1.40. The structural features near the fumarate binding site and the dimer interface are highly related to the quaternary structural stability of c-NADP-ME and m-NAD(P)-ME [Hsieh 2014]; malfunction (down-regulation of isoform ME2 reciprocally activates p53 through distinct Mdm2 and AMP-activated kinase -mediated mechanisms in a feed-forward manner, bolstering this pathway and enhancing p53 activation. Down-regulation of isoform ME2 also modulates the outcome of p53 activation leading to strong induction of senescence, but not apoptosis) [Jiang 2013]; malfunction (knockdown of malic enzyme 2 suppresses lung tumor growth, induces differentiation and impacts PI3K/AKT signaling. In the A-549 non-small cell lung cancer cell line, ME2 depletion inhibits cell proliferation and induces cell death and differentiation, accompanied by increased reactive oxygen species (ROS) and NADP1/NADPH ratio, a drop in ATP, and increased sensitivity to cisplatin. ME2 knockdown impacts phosphoinositide-dependent protein kinase 1 (PDK1) and phosphatase and tensin homolog (PTEN) expression, leading to AKT inhibition. Depletion of ME2 leads to malate accumulation and pyruvate decrease, and exogenous cell permeable dimethyl-malate mimics the ME2 knockdown phenotype. Both ME2 knockdown and dimethyl-malate treatment reduce A-549 cell growth in vivo. Survival of ME2 knockdown cells is exquisitely dependent on glucose. Phenotype, overview) [Ren 2014]; physiological function (enzyme overexpression in cancer cells leads to decreased cellular differentiation, enhanced invasiveness associated with cellular differentiation proteins, modulation of AKT and AMPK signalling, modulation of p53 levels and its downstream target p21, increased cellular growth rate and proliferation with decreasing apoptotic rate, as well as modulation of glutamine oxidation via the Krebs cycle) [Sarfraz 2018]
Expression in Homo sapiens: down-regulated (p53 represses the expression of malic enzyme 1 and malic enzyme 2) [Jiang 2013]; down-regulated (supplementation by cell permeable exogenous dimethylmalate (DMM) in A-549 cells mimics the ME2 knockdown phenotype) [Ren 2014]; up-regulated (isoform ME2 expression increases as tumor progression and invasion capabilities of cells are increased) [Sarfraz 2018]
Localisation in Homo sapiens: cytosol [Bukato 1995a, Bukato 1995b, Zelewski 1991, Chang 1992, Chang 1991, Hsieh 2008, Hsieh 2009b, Heart 2009, Hsieh 2011, Murugan 2012, Hsieh 2014]; mitochondrion [Bukato 1995a, Bukato 1995b, Zelewski 1991, Jiang 2013, Sarfraz 2018]
Source tissue in Homo sapiens: brain [Mounib 1974, Bukato 1995a]; semen [Mounib 1974]; liver [Zelewski 1991]; breast cancer cell line (breast cancer cell line) [Chang 1992, Chang 1991]; pancreatic beta cell [Heart 2009]; HCT-116 cell [Jiang 2013, Sarfraz 2018]; A-549 cell [Ren 2014, Sarfraz 2018]; bone cancer cell [Sarfraz 2018]; breast cancer cell [Sarfraz 2018]; colorectal cancer cell [Sarfraz 2018]; erythroleukemia cell [Sarfraz 2018]; GBM-8401 cell [Sarfraz 2018]; glioma cell [Sarfraz 2018]; hepatoma cell [Sarfraz 2018]; K-562 cell [Sarfraz 2018]; leukemia cell [Sarfraz 2018]; LN-229 cell [Sarfraz 2018]; lung cancer cell [Sarfraz 2018]; MCF-7 cell [Sarfraz 2018]; MDA-MB-231 cell [Sarfraz 2018]; melanoma cell [Sarfraz 2018]; osteosarcoma cell [Sarfraz 2018]; pancreatic cancer cell [Sarfraz 2018]; skin cancer cell [Sarfraz 2018]; U2-OS cell [Sarfraz 2018]
Variants in Homo sapiens: D139A (dimeric mutant enzyme with reduced activity compared to the wild type enzyme) [Hsieh 2009a]; D568A (dimeric or tetrameric mutant enzyme with increased activity compared to the wild type enzyme) [Hsieh 2009a]; D90A (dimeric or tetrameric mutant enzyme with reduced activity compared to the wild type enzyme) [Hsieh 2009a]; H142A (dimeric mutant enzyme with increased activity compared to the wild type enzyme) [Hsieh 2009a]; H142A/D568A (dimeric mutant enzyme with reduced activity compared to the wild type enzyme) [Hsieh 2009a]; H51A (dimeric or tetrameric mutant enzyme with wild type activity) [Hsieh 2009a]; H51A/D139A (dimeric or tetrameric mutant enzyme with reduced activity compared to the wild type enzyme) [Hsieh 2009a]; H51A/D90A (dimeric or tetrameric mutant enzyme with reduced activity compared to the wild type enzyme) [Hsieh 2009a]; W572A (dimeric mutant enzyme with slightly reduced activity compared to the wild type enzyme) [Hsieh 2009a]; ME1 overexpression results in an increased glucose-dependent rise in malate and citrate levels in INS-1 832/13 cells. Introduction of ME1 activity alters glucose-stimulated insulin secretion to a lesser degree in mouse islets than in INS-1 832/13 cells, overview. In contrast to rat, mouse beta-cells lack ME1 activity, which is suggested to explain their lack of methyl succinate-stimulated insulin secretion. Metabolic phenotypes of transfected cells, overview [Heart 2009]; E314A (site-directed mutagenesis) [Hsieh 2011]; E314A/S346I/K347D/K362H (site-directed mutagenesis, the quadruple mutant enzyme is a mainly NAD+-utilizing enzyme by a considerable increase in catalysis using NAD+ as the cofactor, shows increased inhibition by ATP compared to the wild-type enzyme) [Hsieh 2011]; E314A/S346K (site-directed mutagenesis) [Hsieh 2011]; E314A/S346K/K347Y/K362H (site-directed mutagenesis, the quadruple mutant enzyme is a mainly NAD+-utilizing enzyme by a considerable increase in catalysis using NAD+ as the cofactor, shows increased inhibition by ATP compared to the wild-type enzyme) [Hsieh 2011]; E314A/S346K/K347Y/K362Q (site-directed mutagenesis, the quadruple mutant enzyme is a mainly NAD+-utilizing enzyme by a considerable increase in catalysis using NAD+ as the cofactor, shows increased inhibition by ATP compared to the wild-type enzyme) [Hsieh 2011]; K347Y (site-directed mutagenesis, the mutant enzyme shows a 5fold increased Km for NADP+ compared to the wild-type enzyme) [Hsieh 2011]; K347Y/K362Q (site-directed mutagenesis) [Hsieh 2011]

References:
[Mounib 1974] Mounib, M.S. NAD- and NADP-malic enzymes in spermatozoa of mammals and fish (1974), FEBS Lett., 48, 79-84.
[Bukato 1995a] Bukato, G.; Kochan, Z.; Swierczynski, J. Different regulatory properties of the cytosolic and mitochondrial forms of malic enzyme isolated from human brain (1995), Int. J. Biochem. Cell Biol., 27, 1003-1008.
[Bukato 1995b] Bukato, G.; Kochan, Z.; Swierczynski, J. Purification and properties of cytosolic and mitochondrial malic enzyme isolated from human brain (1995), Int. J. Biochem. Cell Biol., 27, 47-54.
[Zelewski 1991] Zelewski, M.; Swierczynski, J. Malic enzyme in human liver. Intracellular distribution, purification and properties of cytosolic isozyme (1991), Eur. J. Biochem., 201, 339-345.
[Chang 1992] Chang, G.G.; Huang, T.M.; Wang, J.K.; Lee, H.J.; Chou, W.Y.; Meng, C.L. Kinetic mechanism of the cytosolic malic enzyme from human breast cancer cell line (1992), Arch. Biochem. Biophys., 296, 468-473.
[Chang 1991] Chang, G.G.; Wang, J.K.; Huang, T.M.; Lee, H.J.; Chou, W.Y.; Meng, C.L. Purification and characterization of the cytosolic NADP+-dependent malic enzyme from human breast cancer cell line (1991), Eur. J. Biochem., 202, 681-688.
[Hsieh 2008] Hsieh, J.Y.; Liu, G.Y.; Hung, H.C. Influential factor contributing to the isoform-specific inhibition by ATP of human mitochondrial NAD(P)+-dependent malic enzyme: functional roles of the nucleotide binding site Lys346 (2008), FEBS J., 275, 5383-5392.
[Hsieh 2009a] Hsieh, J.Y.; Chen, S.H.; Hung, H.C. Functional roles of the tetramer organization of malic enzyme (2009), J. Biol. Chem., 284, 18096-18105.
[Hsieh 2009b] Hsieh, J.Y.; Hung, H.C. Engineering of the cofactor specificities and isoform-specific inhibition of malic enzyme (2009), J. Biol. Chem., 284, 4536-4544.
[Heart 2009] Heart, E.; Cline, G.W.; Collis, L.P.; Pongratz, R.L.; Gray, J.P.; Smith, P.J. Role for malic enzyme, pyruvate carboxylation, and mitochondrial malate import in glucose-stimulated insulin secretion (2009), Am. J. Physiol. Endocrinol. Metab., 296, E1354-E1362.
[Hsieh 2011] Hsieh, J.Y.; Chen, M.C.; Hung, H.C. Determinants of nucleotide-binding selectivity of malic enzyme (2011), PLoS ONE, 6, e25312.
[Murugan 2012] Murugan, S.; Hung, H.C. Biophysical characterization of the dimer and tetramer interface interactions of the human cytosolic malic enzyme (2012), PLoS ONE, 7, e50143.
[Hsieh 2014] Hsieh, J.; Li, S.; Chen, M.; Yang, P.; Chen, H.; Chan, N.; Liu, J.; Hung, H. Structural characteristics of the nonallosteric human cytosolic malic enzyme (2014), Biochim. Biophys. Acta, 1844, 1773-1783.
[Jiang 2013] Jiang, P.; Du, W.; Mancuso, A.; Wellen, K.E.; Yang, X. Reciprocal regulation of p53 and malic enzymes modulates metabolism and senescence (2013), Nature, 493, 689-693.
[Ren 2014] Ren, J.G.; Seth, P.; Clish, C.B.; Lorkiewicz, P.K.; Higashi, R.M.; Lane, A.N.; Fan, T.W.; Sukhatme, V.P. Knockdown of malic enzyme 2 suppresses lung tumor growth, induces differentiation and impacts PI3K/AKT signaling (2014), Sci. Rep., 4, 5414.
[Sarfraz 2018] Sarfraz, I.; Rasul, A.; Hussain, G.; Hussain, S.M.; Ahmad, M.; Nageen, B.; Jabeen, F.; Selamoglu, Z.; Ali, M. Malic enzyme 2 as a potential therapeutic drug target for cancer (2018), IUBMB Life, 70, 1076-1083 .